Complex: SHOC2-MRAS-PPP1CB complex
Organism: Homo sapiens
Complex Portal accession: CPX-25719
Also called: SMP complex; KIAA0862-RRAS3-PPP1CB complex
Assembly: Heterotrimer

Holophosphatase complex which dephosphorylates members of RAF family proteins, RAF1 (P04049), BRAF (P15056) and ARAF (P10398) at key inhibitory phosphorylation sites Ser-259, Ser-365 and Ser-214, respectively, while eliminating inhibitory phosphorylation on RAF family proteins to potentiate MAPK signalling. Functions as a key regulator of RTK-RAS signalling, a pathway which regulates cell proliferation and survival through the MAP kinase cascade. Mutations mapped to protein-protein interfaces in the complex impair complex formation and stabilization. Gain-of-function and loss-of-function mutations in SHOC2 and PPP1CB mutations are linked to driving RASopathy and RAS-driven cancers.

Properties: Tripartite molecular structure in which a crescent-shaped SHOC2 acts as a scaffolding component to bind PPP1CB and MRAS through its Leucine-rich repeat region, and SHOC2 further interacts with a cryptic RVxF binding pocket in the N-terminal disordered region of PPP1CB. Initial complex formation is mediated by SHOC2-PPP1CB interactions and is stabilized by binding of GTP-loaded MRAS. MRAS activation leads to membrane localization of the SMP complex and dephosphorylation of RAF family proteins.

Gene Ontology: protein phosphatase type 1 complex (GO:0000164); protein serine/threonine phosphatase activityregulator activity (GO:0004722); positive regulation of Ras protein signal transduction (GO:0046579)

Components:
manganese(2+) (CHEBI:29035), 2 copies
GTP(4-) (CHEBI:37565), 1 copy
MRAS (Ras-related protein M-Ras, UniProt O14807), 1 copy
PPP1CB (Serine/threonine-protein phosphatase PP1-beta catalytic subunit, UniProt P62140), 1 copy
SHOC2 (Leucine-rich repeat protein SHOC-2, UniProt Q9UQ13), 1 copy

Disease: RASopathy [EFO:1001502]: Developmental syndrome caused by germline mutations in genes that alter the RAS subfamily and mitogen-activated protein kinases that control signal transduction. Known rasopathies include Noonan syndrome, LEOPARD syndrome, Colstello syndrome, neurofibromatosis type 1 and autoimmune lymphoproliferative syndrome. RASopathy syndromes are characterized by congenital cardiac, skeletal, and cognitive deficits.; Cancer [MONDO:0004992]: A tumor composed of atypical neoplastic, often pleomorphic cells that invade other tissues. Malignant neoplasms often metastasize to distant anatomic sites and may recur after excision. The most common malignant neoplasms are carcinomas (adenocarcinomas or squamous cell carcinomas), Hodgkin and non-Hodgkin lymphomas, leukemias, melanomas, and sarcomas.
EC: 3.1.3.16
Rhea reactions: RHEA:12849, RHEA:20629, RHEA:47004, RHEA:53988
Reactome: R-HSA-9660490
Evidence: biological system reconstruction evidence based on paralogy evidence used in manual assertion (ECO:0005546)
References: PMID 35830882, PMID 35831509, PMID 27264673